MNXR151927: homomethionine,[NADPH---hemoprotein reductase]:oxygen oxidoreductase

Reaction: L-homomethionine + 2 [Reduced NADPH---hemoprotein reductase] + 2 O2 = CO2 + 4-Methylthiobutanaldoxime + 2 [Oxidized NADPH---hemoprotein reductase] + 3 H2O
Not balanced or not checked.
EC numbers: 1.14.14.42 (homomethionine N-monooxygenase)

The same reaction in each source database:
- KEGG R08665 (homomethionine,[NADPH---hemoprotein reductase]:oxygen oxidoreductase): Homomethionine + 2 [Reduced NADPH---hemoprotein reductase] + 2 Oxygen <=> 4-Methylthiobutanaldoxime + 2 [Oxidized NADPH---hemoprotein reductase] + CO2 + 3 H2O
